enabled by dtd2 Drer
Organism: Danio rerio
Type: Gene Ontology causal activity model
Gene products: dtd2

Activities:
1. Ala-tRNA(Thr) deacylase activity, enabled by dtd2 [direct assay: PMID 29410408]